Organism: Mesorhizobium loti MAFF303099
Source: RegPrecise 3
Regulator type: Transcription factor
Size: 1 genes in 1 operons
Method: comparative genomics reconstruction; positions are relative to the first gene's start codon

Regulated operons:
- COG697. Site: ATCTGTATTGC-(8)-CCATTACAGTT-(6)-AATTGTACCGC at -95 (score 14.2). Genes: COG697 (mll1137): Permease of the drug/metabolite transporter (DMT) superfamily, COG697(RhaT).

Regulon: SMb20039 regulon
Regulator family: GntR/MocR
Regulator locus tag: mlr1139
Regulog: SMb20039 - Rhizobiales
